Subunit: MED14
Organism: Homo sapiens

Complexes listed under this subunit:
1. Mediator complex 2: MED14, MED6, MED23 [CORUM, Compleat; PMID 11416138]
2. Mediator complex 1: MED14, MED6, CCNC, CDK8, MED23 [CORUM, Compleat; PMID 11416138]
3. Srb/Mediator: MED7, MED14, MED6, CCNC, CDK8, MED23 [Compleat; PMID 10353252, 11416138]
4. NAT complex: MED14, MED6, CCNC, CDK8, MED21, MED10, MED23 [CORUM, Compleat; PMID 9734358]
5. SMCC complex: MED14, MED24, MED6, CCNC, CDK8, MED21, MED1, MED31 [CORUM, Compleat; PMID 10024883]
6. BRD4 complex: MED14, CCNT1, BRD4, MED24, CDK9, MED1, MED12, MED17 [CORUM, Compleat; PMID 16109376]
7. TRAP complex: MED14, MED24, THRA, MED1, MED12, MED17, THRAP3, MED16 [CORUM, Compleat; PMID 8710870]
8. Mediator complex: MED7, MED14, BRD4, MED6, MED21, MED20, MED4, MED17, MED16 [Compleat; PMID 9671713]
9. CRSP/Med2: MED7, MED14, MED24, MED6, MED15, MED18, MED20, MED4, MED17, MED23, MED16 [Compleat; PMID 15175162]
10. CRSP complex: MED7, MED14, MED24, MED26, MED1, MED27, MED17, MED23 [CORUM, Compleat; PMID 9989412, 10377381, 11343897]
11. CRSP complex: MED7, MED14, MED24, MED6, MED26, MED21, MED1, MED25, MED15, MED17, MED23 [CORUM, Compleat; PMID 11834832]
12. CRSP-Mediator 2 complex: MED7, MED14, MED24, MED6, MED15, MED18, MED4, MED17, MED23, MED16 [CORUM, Compleat; PMID 15175162]
13. NAT: MED7, MED14, MED24, MED6, CCNC, CDK8, MED21, MED12, MED10, MED20, MED17, MED23, MED16 [Compleat; PMID 9734358, 11343897]
14. PC2 complex: MED7, MED14, MED24, MED6, MED21, MED27, MED10, MED20, MED17, THRAP3, MED16, MED31 [CORUM, Compleat; PMID 10882111]
15. Kornberg's mediator (SRB) complex: MED7, MED14, MED6, IVL, CCNC, CDK8, MED21, MED10, CDK19, MED11, MED31 [Compleat; PMID 15477388]
16. DRIP: MED7, MED14, MED24, MED6, MED26, VDR, RXRB, MED21, MED1, MED12, MED10, MED4, MED17, MED13, MED23, MED16 [Compleat; PMID 10235266]
17. ARC-L complex: MED7, MED14, MED24, MED6, CCNC, CDK8, MED21, MED1, MED25, MED12, MED15, MED17, MED13, MED23 [CORUM, Compleat; PMID 11834832]
18. SMCC complex: MED14, MED24, MED6, CCNC, CDK8, MED21, MED1, MED27, MED12, MED4, MED17, MED13, THRAP3, MED16 [CORUM, Compleat; PMID 10198638]
19. ARC92-Mediator complex: MED7, MED14, MED6, MED26, CDK8, MED1, MED25, MED12, MED15, MED17, MED13, MED23, MED16 [CORUM, Compleat; PMID 14657022]
20. ARC complex: MED7, MED14, MED24, MED6, MED26, MED1, MED25, MED12, MED8, MED15, MED4, MED17, MED13, ACAD8, MED23 [CORUM, Compleat; PMID 10235267]
21. ARC complex: MED7, MED14, MED24, MED6, MED26, CCNC, CDK8, MED21, MED1, MED25, MED12, MED15, MED17, MED13, MED23 [CORUM, Compleat; PMID 11834832]
22. Mediator: MED7, MED14, MED6, IVL, CCNC, CDK8, MED21, MED10, CDK19, MED11 [Compleat; PMID 9812975, 11383511, 11343897, 8995225, 7479899, 9420330]
23. DRIP complex: MED7, MED14, MED24, MED6, MED26, VDR, RXRB, MED1, MED12, MED4, MED17, MED13, MED23, MED16 [CORUM, Compleat; PMID 9637681, 10235266]
24. TRAP complex: MED14, MED24, MED6, THRA, CCNC, MED21, MED1, MED27, MED12, MED10, MED4, MED17, MED13, THRAP3, MED16, MED31 [CORUM, Compleat; PMID 10198638]
25. SMCC complex: MED7, MED14, MED24, MED6, CCNC, CDK8, MED21, MED1, MED27, MED12, MED10, MED20, MED17, MED13, THRAP3, MED16, MED31 [CORUM, Compleat; PMID 10882111]
26. PC2: MED7, MED14, MED24, MED21, MED1, MED27, MED15, MED10, MED20, MED4, MED17, MED11, MED23, MED16, MED31 [Compleat; PMID 10838567, 10198638, 11414760, 10024883, 12584197, 10882111]
27. MED19, MED7, MED14, MED24, MED6, MED26, MED21, MED22, MED1, MED27, MED8, MED30, MED15, MED10, MED18, MED28, MED20, MED4, MED17, MED9, MED29, MED11, MED23, MED16, MED31 [PDB; PDB:7enj]
28. MED7, MED14, MED24, MED6, MED21, MED22, MED1, MED27, MED25, MED8, MED30, MED15, MED10, MED18, MED28, MED20, MED4, MED17, MED9, MED29, MED11, MED13, MED23, MED16, MED31 [PDB; PDB:8t9d]
29. MED19, MED7, MED14, MED24, MED6, MED21, MED22, MED1, MED27, MED8, MED30, MED15, MED10, MED18, MED28, MED20, MED4, MED17, MED9, MED29, MED11, MED13, MED23, MED16, MED31 [PDB; PDB:8trh]
30. TR-TRAP: MED14, MED24, MED6, THRA, CCNC, CDK8, MED21, MED1, MED27, MED12, MED10, MED4, MED17, MED13, THRAP3, MED16, MED31 [Compleat; PMID 8710870, 9653119, 10198638, 10024883, 10882111]
31. MED19, MED7, MED14, MED24, MED6, CCNC, CDK8, MED21, MED22, MED1, MED27, MED12, MED8, MED30, MED15, MED10, MED18, MED28, MED20, MED4, MED17, MED9, MED29, MED11, MED13, MED23, MED16, MED31 [PDB; PDB:8tqw]
32. Mediator complex: MED19, MED7, MED14, OPA1, MED24, MED6, MED26, MED21, MED22, MED1, MED27, MED13L, MED25, MED8, MED30, MED15, MED10, MED18, MED20, MED4, MED17, MED29, MED11, MED13, MED23, MED16, MED31 [CORUM, Compleat; PMID 14576168]
33. TRAP/SMCC: MED7, MED14, MED24, MED6, CCNC, CDK8, MED21, MED1, MED27, MED12, MED30, MED10, MED18, MED20, MED4, MED17, MED11, MED13, MED23, THRAP3, MED16, MED31 [Compleat; PMID 12150923, 9653119, 10198638, 9933582, 10024883, 11909976, 12584197, 10882111]
34. Core mediator complex: MED19, MED7, MED14, MED24, MED6, MED26, MED21, MED22, MED1, MED27, MED25, MED8, MED30, MED15, MED10, MED18, MED28, MED20, MED4, MED17, MED9, MED29, MED11, MED23, MED16, MED31 [ComplexPortal, PDB, SIGNOR; PMID 14755292, 35725906; PDB:7emf]
35. Mediator complex: MED19, MED7, MED14, MED24, MED6, MED26, CCNC, CDK8, MED21, MED22, MED1, MED27, MED13L, MED25, MED12, MED8, MED30, MED15, MED10, MED18, CDK19, MED28, MED20, MED4, MED17, MED9, MED29, MED11, MED13, MED23, MED16, MED31 [CORUM, Compleat; PMID 12584197, 14576168, 14638676, 15175163]
36. mediator complex: MED19, MED7, MED14, MED24, MED6, MED26, GLI3, CDK8, MED21, MED22, MED1, MED13L, PPARGC1B, MED12L, MED12, MED8, MED30, RBM14, MED15, MED10, MED18, MED20, MED4, MED17, MED9, MED29, MED11, MED13, MED23, THRAP3, MED16, MED31 [Compleat; PMID 17641689, 14638676, 17000779, 9653119, 10198638, 11443112, 11854298, 15989967, 9933582, 12037571]